Reaction: UDP + G00143 = UDP-N-acetyl-alpha-D-glucosamine + Phosphatidylinositol
Not balanced or not checked.
Compounds:
- UDP (MNXM1102128; chebi:58223), C9H11N2O12P2, charge -3, SMILES O=C1C=CN([C@@H]2O[C@H](COP(=O)([O-])OP(=O)([O-])[O-])[C@@H](O)[C@H]2O)C(=O)N1
- G00143 (MNXM9315; keggG:G00143)
- UDP-N-acetyl-alpha-D-glucosamine (MNXM1104529; chebi:57705), C17H25N3O17P2, charge -2, SMILES CC(=O)N[C@H]1[C@@H](OP(=O)([O-])OP(=O)([O-])OC[C@H]2O[C@@H](N3C=CC(=O)NC3=O)[C@H](O)[C@@H]2O)O[C@H](CO)[C@@H](O)[C@@H]1O
- Phosphatidylinositol (MNXM730331; seedM:cpd11715), C11H16O13P*2, charge -1, SMILES [*]C(=O)OC[C@@H](COP(=O)([O-])O[C@@H]1[C@H](O)[C@H](O)[C@@H](O)[C@H](O)[C@H]1O)OC([*])=O

The same reaction in each source database:
- ModelSEED: UDP-N-acetylglucosamine + Phosphatidylinositol = UDP + G00143

Names: phosphatidylinositolglycan synthase family protein; R_R05916_c; phosphatidylinositol N-acetylglucosaminyltransferase
EC numbers: 2.4.1.198 (phosphatidylinositol N-acetylglucosaminyltransferase)
Source identifiers: ModelSEED rxn31282
MetaNetX MNXR179718
